SLC16A2 (Homo sapiens): relations recorded in Recon X
Pathway Commons derived these pairs by rule from the database's reactions. Any PMIDs belong to those reactions, and may not test the pair.

SLC16A2 catalyses a step that follows the step catalysed by SLCO1A2 [PMID 7981683, 9007731, 9334206, 12507753, 12871948]; SLCO1B1 [PMID 7981683, 9007731, 9334206, 12507753, 12871948]; SLCO1C1 [PMID 7981683, 9007731, 9334206, 12507753, 12871948]; SLCO4A1 [PMID 7981683, 9007731, 9334206, 12507753, 12871948].
SLC16A2 catalyses a step that precedes the step catalysed by SLCO1A2 [PMID 7981683, 9007731, 9334206, 12507753, 12871948]; SLCO1B1 [PMID 7981683, 9007731, 9334206, 12507753, 12871948]; SLCO1C1 [PMID 7981683, 9007731, 9334206, 12507753, 12871948]; SLCO4A1 [PMID 7981683, 9007731, 9334206, 12507753, 12871948]; UGT1A1 [PMID 7263841, 7981683, 8405382, 12871948].
SLC16A2 controls transport of the chemical 3,3',5-triiodo-L-thyronine [PMID 7981683, 12871948]; L-thyroxine [PMID 7981683, 10358072, 10601278, 10873595, 11316767, 12351693 and 3 more].